# 17-Hydroxyprogesterone
Organism: Homo sapiens

Receptors in cell-cell communication lists:
1. AR (Androgen receptor): listed by MetaLinksDB; metabolite pred_bind; score 888; metabolite binding; metabolite activation
2. ESR1 (Estrogen receptor): listed by MetaLinksDB; metabolite binding; score 490
3. ESR2 (Estrogen receptor beta): listed by MetaLinksDB; metabolite binding; score 484
4. ESRRA (Steroid hormone receptor ERR1): listed by MetaLinksDB; metabolite binding; score 443
5. ESRRB (Steroid hormone receptor ERR2): listed by MetaLinksDB; metabolite binding; score 443
6. ESRRG (Estrogen-related receptor gamma): listed by MetaLinksDB; metabolite binding; score 443
7. NR0B1 (Nuclear receptor subfamily 0 group B member 1): listed by MetaLinksDB; metabolite binding; score 604
8. NR0B2 (Nuclear receptor subfamily 0 group B member 2): listed by MetaLinksDB; metabolite binding; score 443
9. NR1H2 (Oxysterols receptor LXR-beta): listed by MetaLinksDB; metabolite binding; score 443
10. NR1H3 (Oxysterols receptor LXR-alpha): listed by MetaLinksDB; metabolite binding; score 443
11. NR1H4 (Bile acid receptor): listed by MetaLinksDB; metabolite binding; score 443
12. NR1I2 (Nuclear receptor subfamily 1 group I member 2): listed by MetaLinksDB; metabolite binding; score 443
13. NR1I3 (Nuclear receptor subfamily 1 group I member 3): listed by MetaLinksDB; metabolite binding; score 443
14. NR2C1 (Nuclear receptor subfamily 2 group C member 1): listed by MetaLinksDB; metabolite binding; score 443
15. NR2C2 (Nuclear receptor subfamily 2 group C member 2): listed by MetaLinksDB; metabolite binding; score 443
16. NR2E1 (Nuclear receptor subfamily 2 group E member 1): listed by MetaLinksDB; metabolite binding; score 443
17. NR2F1 (COUP transcription factor 1): listed by MetaLinksDB; metabolite binding; score 443
18. NR2F2 (COUP transcription factor 2): listed by MetaLinksDB; metabolite binding; score 443
19. NR2F6 (Nuclear receptor subfamily 2 group F member 6): listed by MetaLinksDB; metabolite binding; score 443
20. NR3C1 (Glucocorticoid receptor): listed by MetaLinksDB; metabolite binding; score 919
21. NR3C2 (Mineralocorticoid receptor): listed by MetaLinksDB; metabolite binding; score 521
22. NR6A1 (Nuclear receptor subfamily 6 group A member 1): listed by MetaLinksDB; metabolite binding; score 443
23. PGR (Progesterone receptor): listed by MetaLinksDB; metabolite binding; score 785
24. PPARD (Peroxisome proliferator-activated receptor delta): listed by MetaLinksDB; metabolite binding; score 443
25. PPARG (Peroxisome proliferator-activated receptor gamma): listed by MetaLinksDB; metabolite binding; score 484
26. RARA (Retinoic acid receptor alpha): listed by MetaLinksDB; metabolite binding; score 443
27. RARB (Retinoic acid receptor beta): listed by MetaLinksDB; metabolite binding; score 443
28. RARG (Retinoic acid receptor gamma): listed by MetaLinksDB; metabolite binding; score 443
29. RXRA (Retinoic acid receptor RXR-alpha): listed by MetaLinksDB; metabolite binding; score 443
30. RXRB (Retinoic acid receptor RXR-beta): listed by MetaLinksDB; metabolite binding; score 443
31. RXRG (Retinoic acid receptor RXR-gamma): listed by MetaLinksDB; metabolite binding; score 443
32. THRA (Thyroid hormone receptor alpha): listed by MetaLinksDB; metabolite binding; score 443
33. THRB (Thyroid hormone receptor beta): listed by MetaLinksDB; metabolite binding; score 443
34. VDR (Vitamin D3 receptor): listed by MetaLinksDB; metabolite binding; score 443